microRNA: hsa-miR-222-5p
Species: Homo sapiens
Database: miRTarBase
Content: experimentally tested microRNA to target interactions; genes are those of the organism named

Repressed targets with strong evidence (4):
- ATG10 (autophagy related 10): Luciferase reporter assay, Western blotting, Flow cytometry; PMID 32704465
- CDKN1C (cyclin dependent kinase inhibitor 1C): Co-immunoprecipitation, Chromatin immunoprecipitation, qRT-PCR, Western blot; PMID 26153983
- NUMB (NUMB endocytic adaptor protein): Luciferase reporter assay, Western blotting, qRT-PCR (site AUUUAUCAUUGAUGCCUACUGAA); PMID 37566749
- ZNRD2 (zinc ribbon domain containing 2): Luciferase reporter assay, qRT-PCR, Western blot; PMID 26398571

Weak evidence from HITS-CLIP, PMID 19536157 (5):
FXN, PHF8, FAM13B, GNG2, GABRA2

Weak evidence from HITS-CLIP, PMID 23313552 (3):
- SMNDC1 (survival motor neuron domain containing 1)
- ITGA5 (integrin subunit alpha 5)
- KITLG (KIT ligand)

Weak evidence from HITS-CLIP, PMID 23824327 (10):
- FMC1-LUC7L2 (FMC1-LUC7L2 readthrough)
- GPRC5A (G protein-coupled receptor class C group 5 member A)
- LUC7L2 (LUC7 like 2, pre-mRNA splicing factor)
- OCIAD2 (OCIA domain containing 2)
- PRECSIT (p53 regulated carcinoma associated Stat3 activating long intergenic non-protein coding transcript)
- RFX3 (regulatory factor X3)
- SEMA3E (semaphorin 3E)
- TGFA (transforming growth factor alpha)
- VTA1 (vesicle trafficking 1)
- ZNF384 (zinc finger protein 384)

Weak evidence from PAR-CLIP, HITS-CLIP, PMID 21572407 (1):
FGF2

Weak evidence from PAR-CLIP, PMID 20371350 (8):
- CNTLN (centlein)
- SLC30A9 (solute carrier family 30 member 9)
- ENTPD4 (ectonucleoside triphosphate diphosphohydrolase 4)
- PCNA (proliferating cell nuclear antigen)
- EFHD2 (EF-hand domain family member D2)
- IKBIP (IKBKB interacting protein)
- PRNP (prion protein (Kanno blood group))
- DDIT4 (DNA damage inducible transcript 4)

Weak evidence from PAR-CLIP, PMID 21572407 (6):
BLOC1S6 STC2 PAFAH1B2 ZNF585B ADORA2B CEP55

Weak evidence from PAR-CLIP, PMID 22012620 (6):
CCNL2, ETNK1, GOLIM4, HSD17B12, TAF1D, TMEM18

Weak evidence from PAR-CLIP, PMID 22100165 (5):
- SOD2 (superoxide dismutase 2)
- ZNF99 (zinc finger protein 99)
- COL4A5 (collagen type IV alpha 5 chain)
- CCDC59 (coiled-coil domain containing 59)
- ARL15 (ARF like GTPase 15)

Weak evidence from PAR-CLIP, PMID 22291592 (4):
- MKRN3 (makorin ring finger protein 3)
- UNC5C (unc-5 netrin receptor C)
- RGS17 (regulator of G protein signaling 17)
- ID2 (inhibitor of DNA binding 2)

Weak evidence from PAR-CLIP, PMID 23446348 (3):
CREBZF, DUSP5, SAR1A

Weak evidence from PAR-CLIP, PMID 23592263 (20):
- E2F2 (E2F transcription factor 2)
- HLA-B (major histocompatibility complex, class I, B)
- NDUFB6 (NADH:ubiquinone oxidoreductase subunit B6)
- ARID2 (AT-rich interaction domain 2)
- STAU1 (staufen double-stranded RNA binding protein 1)
- ZXDB (zinc finger X-linked duplicated B)
- MTRF1L (mitochondrial translation release factor 1 like)
- SGPL1 (sphingosine-1-phosphate lyase 1)
- CCDC86 (coiled-coil domain containing 86)
- UCK2 (uridine-cytidine kinase 2)
- UBXN2B (UBX domain protein 2B)
- TAB2 (TGF-beta activated kinase 1 (MAP3K7) binding protein 2)
- WNK2 (WNK lysine deficient protein kinase 2)
- PNRC1 (proline rich nuclear receptor coactivator 1)
- WDR26 (WD repeat domain 26)
- RIMOC1 (RAB7A interacting MON1-CCZ1 complex subunit 1)
- NIN (ninein)
- SLITRK4 (SLIT and NTRK like family member 4)
- FOXK2 (forkhead box K2)
- RGMB (repulsive guidance molecule BMP co-receptor b)

Weak evidence from PAR-CLIP, PMID 24398324 (1):
- GGA3 (golgi associated, gamma adaptin ear containing, ARF binding protein 3)

Weak evidence from PAR-CLIP, PMID 26701625 (3):
HMGA2, SHLD2, ADD1

Weak evidence from PAR-CLIP, PMID 27292025 (6):
NOL10 SYNGR2 ACER2 ZDHHC24 MCCC2 MLF2
